Organism: Saccharomyces cerevisiae S288c
Source: YEASTRACT+
Targets: 39 genes: 39 with DNA binding evidence, 0 with expression evidence, 0 with both
Sign: positive means that the factor raises the gene's expression

ChIP-exo (direct evidence; Rossi 2021, PMID 33692541). Strain BY4741. Condition: YPD medium, 25.C. Genes bound (39):
VID24, SND3, PDB1, MAL33, GDH2, GAL3, SNQ2, PDS1, YAP6, SWM1, GCN4, YEL008W, ACA1, BMH1, PDA1, PUS2, PYC1, AIM17, YHR214W, YJL213W, YJR146W, BAT2, XDJ1, ICY1, MCH4,
MCT1, ODC2, WTM2, WTM1, PUT4, CIN1, DIP5, GLN1, ASN1, YBR221W-A, TYC1, YHR213W-A, YIR018C-A, YHR213W-B

Regulon: TEA1 regulon
Systematic name: YOR337W
Product: Tea1p
